# H2bc15 (H2B clustered histone 15)

Organism: Mus musculus
Source: PhosphoSitePlus regulatory sites

Modified sites with a known effect (4):
- S14 phosphorylation: APAPKKGsKKAVTKA | domain Histone | function: phosphorylation | process: apoptosis, altered | PMID 15361883; 16039583
- S36 phosphorylation: RKRSRKEsYSVYVYK | domain Histone | process: transcription, induced | note: S37 phosphorylation essential for cell survival in response to metabolic stress. | PMID 20647423
- S38 phosphorylation: RSRKESYsVYVYKVL | domain Histone | process: chromatin organization, altered | note: regulation of senescence-related epigenetics modification | PMID 19434510
- K120 ubiquitylation: EGTKAVTkYTSSK__ | process: cell cycle regulation; cell differentiation, altered; cell differentiation, induced; transcription, induced; transcription, inhibited; transcription, altered | PMID 32341358; 32797353

Protein type: DNA-binding
UniProt: P10853
